GAPDH (glyceraldehyde-3-phosphate dehydrogenase)
Signalling relations curated in SPIKE. Organism: Homo sapiens.

Upstream: CASP1 inhibits (-) GAPDH by proteolytic processing [Shao 2007, PMID 17959595]
Upstream: HIF1A/ARNT regulates (effect not stated) GAPDH by transcription regulation [Graven 1999, PMID 10542317]
Upstream: Glutathione inhibits (-) GAPDH by s-glutathionylation [Rodr?guez-Pascual 2008, PMID 18809573]
Upstream: GLRX inhibits (-) GAPDH by s-glutathionylation. Arnon coment: by S-glutathionylation. In this event the GLRX that is usualy an Deglutathionylation enzyme is promoting the oposite direction of the reaction. [Starke 2003, PMID 12556467]
Upstream: ATM regulates (effect not stated) GAPDH by phosphorylation. Shelly
Upstream: HIF-1 activates (+) GAPDH by transcription regulation [Hirota 2002, PMID 14517667]
Upstream: FKBP6 inhibits (-) GAPDH by physical interaction [Jarczowski 2009, PMID 19001379]
Downstream: GAPDH activates (+) Glycolysis by indirect [Boiteux 1981, PMID 6115423]
Downstream: GAPDH inhibits (-) RHEB by physical interaction [Lee 2009, PMID 19451232]
Downstream: GAPDH activates (+) APEX1 [Azam 2008, PMID 18776186]
Downstream: GAPDH activates (+) the regulation of H2B by POU2F1 by physical interaction, acting on POU2F1 [Zheng 2003, PMID 12887926]
Downstream: GAPDH inhibits (-) EDN1. mRNA stability [Rodr?guez-Pascual 2008, PMID 18809573]
Downstream: GAPDH activates (+) H2B by transcription regulation [Zheng 2003, PMID 12887926]
Downstream: GAPDH regulates (effect not stated) APP. Extracted automatically from Kegg XML filespath:hsa05010
Downstream: GAPDH regulates (effect not stated) ATN1. Extracted automatically from Kegg XML filespath:hsa05050
Downstream: GAPDH regulates (effect not stated) HTT. Extracted automatically from Kegg XML filespath:hsa05040
Interacts with: HSP90AB1 (IP) [PMID 16263121]; TBK1 (Y2H) [PMID 14743216, 17145710]; EGFR (Y2H) [PMID 17145710]; RPA2 (IP) [PMID 16169070, 16713569]; KPNA5 (IP) [PMID 16713569]; S100A6 (IP) [PMID 16713569]; LAMA4 (IP) [PMID 16169070, 16713569]; TXN (Y2H) [PMID 17145710, 17353931]; PXN (IP) [PMID 16713569]; RHEB (IP) [PMID 19451232]; TRAF1 (Y2H) [PMID 14743216, 17145710]; REL (Y2H) [PMID 17145710]; ARL15 (IP) [PMID 16169070, 16713569]; DHRS2 (Y2H) [PMID 17145710]; MCL1 (IP) [PMID 19683529]; MCC (Y2H) [PMID 17145710]; DYNLL1 (IP) [PMID 16713569]; BTBD2 (IP) [PMID 16169070, 16713569]; YWHAZ [PMID 15161933]; BPGM (IP) [PMID 16713569]; LAMTOR5 (IP) [PMID 16169070, 16713569]; KAT5 (IP) [PMID 15383276, 16713569]; VCL (IP) [PMID 16713569]; UBE2A (IP) [PMID 16713569]; XPO6 (IP) [PMID 16713569]
Interacts with: SIRT1 (IP) [PMID 16713569]; APP (IP) [PMID 16713569]; DRAP1 (IP) [PMID 16713569]; TLN1 (IP) [PMID 16713569]; TK1 (IP) [PMID 16169070, 16713569]; TNFRSF1B (Y2H) [PMID 14743216, 17145710]; QRICH2 (Y2H) [PMID 17145710]; SEC31A (IP) [PMID 16713569]; GAS7 [PMID 16055720]; KPNA6 (IP) [PMID 16713569]; EIF1B (Y2H) [PMID 17145710]; SLC2A1 (IP) [PMID 16713569]; MAP3K3 (Y2H) [PMID 14743216, 17145710]; SFPQ (IP) [PMID 19650766]; SGK1 (Y2H) [PMID 17145710, 17353931]; PDIA2 (IP) [PMID 16713569]; ATN1 (IP) [PMID 16713569]; PAFAH1B3 (IP) [PMID 16169070, 16713569]; PRDX1 (IP) [PMID 16169070, 16713569]; TPPP [PMID 17027006]; PGK1 (IP) [PMID 16713569, 20392205]; MYO1E (IP) [PMID 16713569]; ANAPC2 (IP) [PMID 16713569]; NONO (IP) [PMID 19650766]; PAN2 (IP) [PMID 16713569]
Interacts with: GAPDH [PMID 20392205]; GAPDH [PMID 20392205]; GSS (IP) [PMID 18309294]; GRM1 (IP) [PMID 16713569]; FKBP6 [PMID 19001379]; HTT (IP) [PMID 16713569]; UNC119 (IP) [PMID 16713569]; ATXN1 (IP) [PMID 16713569]; MAP4K4 [PMID 14743216]; AR (IP) [PMID 16713569]; RIPK2 (Y2H) [PMID 14743216, 17145710]; MAP3K14 (Y2H) [PMID 14743216, 17145710]; PSMD11 (IP) [PMID 16169070, 16713569]; PCDHA4 (IP) [PMID 16169070, 16713569]; MAPK1 (Y2H) [PMID 18624398]; PRKCI (IP) [PMID 16713569]; DTNB (IP) [PMID 16713569]; PLD2 (IP) [PMID 16713569]; SERPINB9 (IP) [PMID 16169070, 16713569]; CASK (IP) [PMID 16713569]; ACTB (Y2H) [PMID 17145710]